SNORD24 (small nucleolar RNA, C/D box 24)
Signalling relations curated in SPIKE. Organism: Homo sapiens.

Interacts with: MAPK1 [PMID 18616943]